Phosphatidylcholine biosynthesis in Sordaria macrospora (strain ATCC MYA-333 / DSM 997 / K(L3346) / K-hell)

Class: Phospholipid metabolism

Member: Phosphatidylethanolamine N-methyltransferase, gene CHO2, UniProt D1ZIW5, EC 2.1.1.17
  a 1,2-diacyl-sn-glycero-3-phosphoethanolamine + S-adenosyl-L-methionine = a 1,2-diacyl-sn-glycero-3-phospho-N-methylethanolamine + S-adenosyl-L-homocysteine + H(+) [RHEA:11164]
  Location: Endoplasmic reticulum membrane; Multi-pass membrane protein
  Evidence for the pathway: by sequence model
